Curated chemical-gene interactions, Comparative Toxicogenomics Database
Organism: Homo sapiens

The compound results in decreased activity of protein:
- GSTA1, GSTA2, GSTM1, GSTP1 (PMID 8131222)

Compound: 5-S-glutathionyl-alpha-methyldopa (MeSH C086396)
